Candidate Homo sapiens genes, from OCR of the figure and alias matching: SCFV, ICOS, CD27, CD28
Candidate Mus musculus genes, from OCR of the figure and alias matching: Icos, Cd27, Cd28

Caption: Fundamental structure diagram of a CAR-T cell and the development flowchart from the first-generation to the new-generation CAR-T cell. The fundamental structure of CAR-T cells is composed of extracellular tumor antigen-binding domains, hinge domains, transmembrane domains, and intracellular signaling domains. The first generation of CAR-T cells contained only a CD3ζ intracellular signaling domain. The second or third generation of CAR-T cells added one or more costimulatory molecules based on the previous generation. The next generation of CAR-T cells applied a variety of new engineering strategies, including bispecific CARs, the switch, nanobodies, caspase 9, and the cytokine pathway.
Paper: The landscape of chimeric antigen receptor T cell therapy in breast cancer: Perspectives and outlook. Hao Zhang, et al. Front Immunol. 2022;13:887471. PMC9354605, F3
Pathway figure: Landscape of chimeric antigen receptor T cell therapy in breast cancer: Perspectives and outlook
